Organism: Rattus norvegicus
Source: PhosphoSitePlus regulatory sites

Modified sites with a known effect (2):
- S26 phosphorylation: VETLRRGsKFIKWDE | domain PH_14 | function: enzymatic activity, inhibited | PMID 11278298
- S1105 phosphorylation: LDRKRNNsISEAKTR | domain PLC-beta_C | function: intracellular localization; enzymatic activity, inhibited | PMID 11278298; 15998840

Protein: Plcb3 (phospholipase C beta 3)
Protein type: Carbohydrate Metabolism - inositol phosphate; EC 3.1.4.11; Phospholipase
UniProt: Q99JE6
